Paraquat (part 3 of 11)
Mus musculus, Comparative Toxicogenomics Database, MeSH D010269

- [Maneb co-treated with Paraquat] results in decreased expression of CLIP4 mRNA (PMID 36117858)
- [Maneb co-treated with Paraquat] results in decreased expression of CLMP mRNA (PMID 36117858)
- [Paraquat co-treated with Maneb] results in decreased expression of CLU mRNA (PMID 18386188)
- [Maneb co-treated with Paraquat] results in decreased expression of CMBL mRNA (PMID 36117858)
- [Maneb co-treated with Paraquat] results in increased expression of CNIH2 mRNA (PMID 36117858)
- [Maneb co-treated with Paraquat] results in decreased expression of CNIH3 mRNA (PMID 36117858)
- [Maneb co-treated with Paraquat] results in decreased expression of CNTROB mRNA (PMID 36117858)
- [Maneb co-treated with Paraquat] results in decreased expression of COL14A1 mRNA (PMID 36117858)
- enterotoxin C, staphylococcal analog inhibits the reaction [Paraquat results in increased expression of COL1A1 mRNA] (PMID 26099602)
- Fingolimod Hydrochloride inhibits the reaction [Paraquat results in increased expression of COL1A1 mRNA] (PMID 24893116)
- [Maneb co-treated with Paraquat] results in decreased expression of COL1A1 mRNA (PMID 36117858)
- MIR193A mRNA inhibits the reaction [Paraquat results in increased expression of COL1A1 mRNA] (PMID 30744607)
- pirfenidone inhibits the reaction [Paraquat results in increased expression of COL1A1 mRNA] (PMID 29273418)
- thymoquinone inhibits the reaction [Paraquat results in increased expression of COL1A1 mRNA] (PMID 27375216)
- enterotoxin C, staphylococcal analog inhibits the reaction [Paraquat results in increased expression of COL3A1 mRNA] (PMID 26099602)
- Fingolimod Hydrochloride inhibits the reaction [Paraquat results in increased expression of COL3A1 mRNA] (PMID 24893116)
- plant extract, Puerariae Radix inhibits the reaction [Paraquat results in increased expression of COL3A1 mRNA] (PMID 26758514)
- pirfenidone inhibits the reaction [Paraquat results in increased expression of COL4A1 mRNA] (PMID 29273418)
- thymoquinone inhibits the reaction [Paraquat results in increased expression of COL4A1 mRNA] (PMID 27375216)
- [Paraquat co-treated with Maneb] results in decreased expression of COPE mRNA (PMID 18386188)
- Acetylcysteine inhibits the reaction [Paraquat results in increased methylation of COPG1 mRNA] (PMID 34425375)
- Levodopa inhibits the reaction [[Maneb co-treated with Paraquat] results in decreased expression of COX5A protein] (PMID 23562983)
- [Maneb co-treated with Paraquat] results in decreased expression of COX5A protein (PMID 23562983)
- Minocycline inhibits the reaction [[Maneb co-treated with Paraquat] results in decreased expression of COX5A protein] (PMID 23562983)
- tetrakis(N-methyl-4-pyridiniumyl)porphine manganese(III) complex inhibits the reaction [[Maneb co-treated with Paraquat] results in decreased expression of COX5A protein] (PMID 23562983)
- [Paraquat co-treated with Maneb] results in decreased expression of COX6A1 mRNA (PMID 18386188)
- [Maneb co-treated with Paraquat] results in decreased expression of COX6B1 mRNA (PMID 23963992)
- Melatonin inhibits the reaction [[Maneb co-treated with Paraquat] results in decreased expression of COX6B1 mRNA] (PMID 23963992)
- Silymarin inhibits the reaction [[Maneb co-treated with Paraquat] results in decreased expression of COX6B1 mRNA] (PMID 23963992)
- [Maneb co-treated with Paraquat] results in decreased expression of COX7A1 mRNA (PMID 36117858)
- [Paraquat co-treated with Maneb] results in decreased expression of COX7A2 mRNA (PMID 18386188)
- [Paraquat co-treated with Maneb] results in decreased expression of COX7A2L mRNA (PMID 18386188)
- [Paraquat co-treated with Maneb] results in decreased expression of CPLX1 mRNA (PMID 17532186)
- [Paraquat co-treated with Maneb] results in decreased expression of CPLX1 protein (PMID 17532186)
- [Maneb co-treated with Paraquat] results in decreased expression of CPNE4 mRNA (PMID 36117858)
- [Maneb co-treated with Paraquat] results in decreased expression of CPNE5 mRNA (PMID 36117858)
- [Maneb co-treated with Paraquat] results in decreased expression of CPNE6 mRNA (PMID 36117858)
- [Maneb co-treated with Paraquat] results in decreased expression of CPNE7 mRNA (PMID 36117858)
- [Maneb co-treated with Paraquat] results in decreased expression of CREB1 mRNA (PMID 23963992)
- Melatonin inhibits the reaction [[Maneb co-treated with Paraquat] results in decreased expression of CREB1 mRNA] (PMID 23963992)
- Silymarin inhibits the reaction [[Maneb co-treated with Paraquat] results in decreased expression of CREB1 mRNA] (PMID 23963992)
- [Paraquat co-treated with Maneb] results in decreased expression of CRIP2 mRNA (PMID 18386188)
- [Maneb co-treated with Paraquat] results in decreased expression of CRLF1 mRNA (PMID 36117858)
- [Maneb co-treated with Paraquat] results in decreased expression of CRLF2 mRNA (PMID 36117858)
- [Paraquat co-treated with Maneb] affects the expression of CRLF2 mRNA (PMID 22563483)
- [Paraquat co-treated with Maneb] results in decreased expression of CROT mRNA (PMID 18386188)
- [Paraquat co-treated with Maneb] results in increased expression of CSF1R mRNA (PMID 32169474)
- Poloxamer inhibits the reaction [[Paraquat co-treated with Maneb] results in increased expression of CSF1R mRNA] (PMID 32169474)
- [Resveratrol co-treated with Tetracyclines] inhibits the reaction [Paraquat results in increased expression of CSF2 protein] (PMID 28090784)
- [Paraquat co-treated with Maneb] results in increased expression of CSF2RA mRNA (PMID 32169474)
- Poloxamer inhibits the reaction [[Paraquat co-treated with Maneb] results in increased expression of CSF2RA mRNA] (PMID 32169474)
- CTNNB1 protein inhibits the reaction [Paraquat results in increased abundance of Reactive Oxygen Species] (PMID 23620592)
- CTNNB1 protein results in decreased susceptibility to Paraquat (PMID 23620592)
- Lithium Chloride inhibits the reaction [Paraquat results in decreased expression of CTNNB1 protein] (PMID 30171970)
- MIR140 mRNA inhibits the reaction [Paraquat results in increased expression of CTNNB1 protein] (PMID 32462952)
- Paraquat inhibits the reaction [CTNNB1 protein binds to MPZ promoter] (PMID 27788593)
- Paraquat inhibits the reaction [CTNNB1 protein binds to PMP22 promoter] (PMID 27788593)
- Xuebijing inhibits the reaction [Paraquat results in increased expression of CTNNB1 mRNA] (PMID 32462952)
- Xuebijing inhibits the reaction [Paraquat results in increased expression of CTNNB1 protein] (PMID 32462952)
- [Maneb co-treated with Paraquat] results in increased expression of CTSL mRNA (PMID 23963992)
- Silymarin inhibits the reaction [[Maneb co-treated with Paraquat] results in increased expression of CTSL mRNA] (PMID 23963992)
- [Maneb co-treated with Paraquat] results in decreased expression of CTTNBP2 mRNA (PMID 36117858)
- [Maneb co-treated with Paraquat] results in decreased expression of CUL5 mRNA (PMID 36117858)
- CX3CR1 protein results in decreased susceptibility to Paraquat (PMID 23299473)
- [LRRK2 protein results in increased susceptibility to Paraquat] which results in decreased expression of CX3CR1 protein (PMID 31174552)
- 1,2-Dihydroxybenzene-3,5-Disulfonic Acid Disodium Salt inhibits the reaction [Paraquat results in increased expression of CXCL2 protein] (PMID 16919916)
- Acetylcysteine inhibits the reaction [Paraquat results in increased expression of CXCL2 protein] (PMID 16919916)
- [Cyclophosphamide co-treated with Dexamethasone] inhibits the reaction [Paraquat results in increased expression of CXCL2 mRNA] (PMID 36031164)
- Paraquat promotes the reaction [endotoxin, Escherichia coli results in increased expression of CXCL2 protein] (PMID 16919916)
- SB 203580 inhibits the reaction [Paraquat promotes the reaction [endotoxin, Escherichia coli results in increased expression of CXCL2 protein]] (PMID 16919916)
- SB 203580 inhibits the reaction [Paraquat results in increased expression of CXCL2 protein] (PMID 16919916)
- Glyburide inhibits the reaction [[Maneb co-treated with Paraquat] results in increased expression of CYBB protein] (PMID 34052309)
- Glyburide inhibits the reaction [[Paraquat co-treated with Maneb] results in increased expression of CYBB protein] (PMID 32375810)
- [Maneb co-treated with Paraquat] results in increased expression of CYBB protein (PMID 34052309)
- [Paraquat co-treated with Maneb] results in increased expression of CYBB protein (PMID 29568078, 32375810)
- Taurine inhibits the reaction [[Paraquat co-treated with Maneb] results in increased expression of CYBB protein] (PMID 29568078)
- [Paraquat co-treated with Maneb] results in decreased expression of CYC1 mRNA (PMID 18386188)
- Ketoconazole inhibits the reaction [Paraquat results in decreased expression of CYP2D22 protein] (PMID 22334051)
- Resveratrol inhibits the reaction [Paraquat results in decreased expression of CYP2D22 protein] (PMID 22334051)
- [Maneb co-treated with Paraquat] results in increased expression of CYP2E1 mRNA (PMID 16510128)
- Melatonin inhibits the reaction [[Paraquat co-treated with Maneb] results in increased activity of CYP2E1 protein] (PMID 20964710)
- Melatonin inhibits the reaction [[Paraquat co-treated with Maneb] results in increased expression of CYP2E1 mRNA] (PMID 20964710)
- [Paraquat co-treated with Maneb] results in increased activity of CYP2E1 protein (PMID 20964710)
- [Paraquat co-treated with Maneb] results in increased expression of CYP2E1 mRNA (PMID 20964710)
- Silymarin inhibits the reaction [[Paraquat co-treated with Maneb] results in increased activity of CYP2E1 protein] (PMID 20964710)
- Silymarin inhibits the reaction [[Paraquat co-treated with Maneb] results in increased expression of CYP2E1 mRNA] (PMID 20964710)
- [Maneb co-treated with Paraquat] results in decreased expression of DAB1 mRNA (PMID 36117858)
- [Maneb co-treated with Paraquat] results in decreased expression of DACT3 mRNA (PMID 36117858)
- ST2825 inhibits the reaction [Paraquat results in decreased activity of DAO protein] (PMID 34811946)
- [Maneb co-treated with Paraquat] results in increased expression of DAP3 mRNA (PMID 23963992)
- Melatonin inhibits the reaction [[Maneb co-treated with Paraquat] results in increased expression of DAP3 mRNA] (PMID 23963992)
- [Paraquat co-treated with Maneb] results in decreased expression of DBI mRNA (PMID 18386188)
- [Maneb co-treated with Paraquat] results in increased expression of DBN1 mRNA (PMID 36117858)
- [Maneb co-treated with Paraquat] results in decreased expression of DCAF12L1 mRNA (PMID 36117858)
- [Maneb co-treated with Paraquat] results in decreased expression of DCAF5 mRNA (PMID 36117858)
- [Maneb co-treated with Paraquat] results in decreased expression of DCAF6 mRNA (PMID 36117858)
- [Maneb co-treated with Paraquat] results in decreased expression of DCLRE1B mRNA (PMID 36117858)
- [Maneb co-treated with Paraquat] results in decreased expression of DDAH1 mRNA (PMID 36117858)
- [Maneb co-treated with Paraquat] results in decreased expression of DDX20 mRNA (PMID 36117858)
- [Maneb co-treated with Paraquat] results in decreased expression of DDX25 mRNA (PMID 36117858)
- [Paraquat co-treated with Maneb] results in increased expression of DDX5 mRNA (PMID 18386188)
- [Maneb co-treated with Paraquat] results in decreased expression of DENND6B mRNA (PMID 36117858)
- [Maneb co-treated with Paraquat] results in decreased expression of DEPDC5 mRNA (PMID 36117858)
- [Maneb co-treated with Paraquat] results in decreased expression of DESI1 mRNA (PMID 36117858)
- [Maneb co-treated with Paraquat] results in decreased expression of DGKE mRNA (PMID 36117858)
- [Maneb co-treated with Paraquat] results in decreased expression of DGKG mRNA (PMID 36117858)
- [Paraquat co-treated with Maneb] affects the expression of DGKI mRNA (PMID 22563483)
- [Maneb co-treated with Paraquat] results in decreased expression of DGKQ mRNA (PMID 36117858)
- [Maneb co-treated with Paraquat] results in decreased expression of DHX34 mRNA (PMID 36117858)
- [Paraquat co-treated with Maneb] affects the expression of DIP2B mRNA (PMID 22563483)
- [Maneb co-treated with Paraquat] results in decreased expression of DISC1 mRNA (PMID 36117858)
- [Maneb co-treated with Paraquat] results in increased expression of DLG3 mRNA (PMID 36117858)
- [SNCA protein co-treated with Maneb co-treated with Paraquat] results in decreased expression of DLL1 mRNA (PMID 23017109)
- [Maneb co-treated with Paraquat] results in increased expression of DLST protein (PMID 23562983)
- Minocycline inhibits the reaction [[Maneb co-treated with Paraquat] results in increased expression of DLST protein] (PMID 23562983)
- tetrakis(N-methyl-4-pyridiniumyl)porphine manganese(III) complex inhibits the reaction [[Maneb co-treated with Paraquat] results in increased expression of DLST protein] (PMID 23562983)
- DMD gene mutant form results in increased susceptibility to Paraquat (PMID 10797403)
- [Paraquat co-treated with Maneb] affects the expression of DMRTA2 mRNA (PMID 22563483)
- [Paraquat co-treated with Maneb] results in increased expression of DNAJB6 mRNA (PMID 18386188)
- [[Dithionite results in increased reduction of Paraquat] which co-treated with SLC6A3 protein] results in increased expression of DNM1L protein (PMID 35511227)
- [Dithionite results in increased reduction of Paraquat] which results in increased expression of DNM1L protein (PMID 35511227)
- ST2825 inhibits the reaction [Paraquat results in increased expression of DNM1L protein] (PMID 34811946)
- [Maneb co-treated with Paraquat] results in decreased expression of DNM2 mRNA (PMID 23963992)
- Melatonin inhibits the reaction [[Maneb co-treated with Paraquat] results in decreased expression of DNM2 mRNA] (PMID 23963992)
- [Maneb co-treated with Paraquat] results in decreased expression of DOCK10 mRNA (PMID 36117858)
- [Maneb co-treated with Paraquat] results in decreased expression of DOK7 mRNA (PMID 36117858)
- [Maneb co-treated with Paraquat] results in decreased expression of DPH6 mRNA (PMID 36117858)
- [Maneb co-treated with Paraquat] results in decreased expression of DPY19L3 mRNA (PMID 36117858)
- [Maneb co-treated with Paraquat] results in increased expression of DPYD mRNA (PMID 36117858)
- [SNCA protein co-treated with Maneb co-treated with Paraquat] results in decreased expression of DRD2 mRNA (PMID 23017109)
- [Paraquat co-treated with Maneb] results in increased expression of DRD4 protein (PMID 22563483)
- [SNCA protein co-treated with Maneb co-treated with Paraquat] results in decreased expression of DRD5 mRNA (PMID 23017109)
- [Maneb co-treated with Paraquat] results in decreased expression of DRP2 mRNA (PMID 36117858)
- [Maneb co-treated with Paraquat] results in increased expression of DUSP1 mRNA (PMID 36117858)
- [Maneb co-treated with Paraquat] results in decreased expression of DUT mRNA (PMID 36117858)
- [Maneb co-treated with Paraquat] results in increased expression of DUT mRNA (PMID 36117858)
- Lithium Chloride inhibits the reaction [Paraquat results in decreased expression of DVL2 protein] (PMID 30171970)
- [Maneb co-treated with Paraquat] results in decreased expression of DYNC1I1 mRNA (PMID 36117858)
- [Maneb co-treated with Paraquat] results in increased expression of DYNC2LI1 mRNA (PMID 36117858)
- [Maneb co-treated with Paraquat] results in decreased expression of DYRK2 mRNA (PMID 36117858)
- [Maneb co-treated with Paraquat] results in increased expression of E2F1 mRNA (PMID 23963992)
- Melatonin inhibits the reaction [[Maneb co-treated with Paraquat] results in increased expression of E2F1 mRNA] (PMID 23963992)
- [Maneb co-treated with Paraquat] results in decreased expression of ECM2 mRNA (PMID 36117858)
- Acetylcysteine inhibits the reaction [Paraquat results in increased expression of EDN1 mRNA] (PMID 21765237)
- Dapsone inhibits the reaction [Paraquat results in increased expression of EDN1 mRNA] (PMID 21765237)
- [Paraquat co-treated with Maneb] results in increased expression of EEF1A1 mRNA (PMID 18386188)
- [Maneb co-treated with Paraquat] results in decreased expression of EEF1G mRNA (PMID 23963992)
- Melatonin inhibits the reaction [[Maneb co-treated with Paraquat] results in decreased expression of EEF1G mRNA] (PMID 23963992)
- Silymarin inhibits the reaction [[Maneb co-treated with Paraquat] results in decreased expression of EEF1G mRNA] (PMID 23963992)
- [Maneb co-treated with Paraquat] results in decreased expression of EFNA3 mRNA (PMID 36117858)
- [LRRK2 protein mutant form co-treated with Maneb co-treated with Paraquat] results in decreased expression of EFNB1 mRNA (PMID 23017109)
- [Maneb co-treated with Paraquat] results in decreased expression of EFNB3 mRNA (PMID 36117858)
- [Maneb co-treated with Paraquat] results in increased expression of EFR3B mRNA (PMID 36117858)
- [Maneb co-treated with Paraquat] results in decreased expression of EGFL8 mRNA (PMID 36117858)
- [Maneb co-treated with Paraquat] results in decreased expression of EGR1 mRNA (PMID 36117858)
- [Paraquat co-treated with Maneb] affects the expression of EGR4 mRNA (PMID 22563483)
- [Maneb co-treated with Paraquat] results in decreased expression of EID2 mRNA (PMID 36117858)
- [Maneb co-treated with Paraquat] results in decreased expression of EIF2AK4 mRNA (PMID 36117858)
- [Maneb co-treated with Paraquat] results in decreased expression of EIF4G2 mRNA (PMID 23963992)
- Melatonin inhibits the reaction [[Maneb co-treated with Paraquat] results in decreased expression of EIF4G2 mRNA] (PMID 23963992)
- [Maneb co-treated with Paraquat] results in increased expression of ELAVL4 mRNA (PMID 36117858)
- [Maneb co-treated with Paraquat] results in decreased expression of ELFN2 mRNA (PMID 36117858)
- [Maneb co-treated with Paraquat] results in decreased expression of ELK1 mRNA (PMID 23963992)
- Melatonin inhibits the reaction [[Maneb co-treated with Paraquat] results in decreased expression of ELK1 mRNA] (PMID 23963992)
- [Maneb co-treated with Paraquat] results in increased expression of ELOF1 mRNA (PMID 36117858)
- [Maneb co-treated with Paraquat] results in decreased expression of ELOVL6 mRNA (PMID 36117858)
- [Maneb co-treated with Paraquat] results in decreased expression of EMB mRNA (PMID 36117858)
- [Maneb co-treated with Paraquat] results in decreased expression of EMX2OS mRNA (PMID 36117858)
- [Maneb co-treated with Paraquat] results in decreased expression of ENDOU mRNA (PMID 36117858)
- [Maneb co-treated with Paraquat] results in increased expression of ENO1 protein (PMID 23562983)
- Minocycline inhibits the reaction [[Maneb co-treated with Paraquat] results in increased expression of ENO1 protein] (PMID 23562983)
- [Paraquat co-treated with Maneb] results in decreased expression of ENO1 mRNA (PMID 17532186, 18386188)
- [Paraquat co-treated with Maneb] results in decreased expression of ENO1 protein (PMID 17532186)
- [Maneb co-treated with Paraquat] results in increased expression of ENO2 protein (PMID 23562983)
- [Maneb co-treated with Paraquat] results in decreased expression of ENPP1 mRNA (PMID 36117858)
- [Maneb co-treated with Paraquat] results in decreased expression of EPB41 mRNA (PMID 36117858)
- [Maneb co-treated with Paraquat] results in decreased expression of EPB41L4B mRNA (PMID 36117858)
- [Maneb co-treated with Paraquat] results in decreased expression of EPHB6 mRNA (PMID 36117858)
- [Maneb co-treated with Paraquat] results in decreased expression of EPM2A mRNA (PMID 36117858)
- [Maneb co-treated with Paraquat] results in increased expression of EPM2A mRNA (PMID 36117858)
- [Maneb co-treated with Paraquat] results in decreased expression of EPM2AIP1 mRNA (PMID 36117858)
- EPO protein inhibits the reaction [SOD2 gene mutant form results in increased susceptibility to Paraquat] (PMID 16288465)
- [Maneb co-treated with Paraquat] results in decreased expression of ERCC2 mRNA (PMID 36117858)
- ERCC6 gene mutant form results in increased susceptibility to Paraquat (PMID 12509265, 15340056)
- [Maneb co-treated with Paraquat] results in decreased expression of ERCC6L2 mRNA (PMID 36117858)
- [Maneb co-treated with Paraquat] results in increased expression of ERRFI1 mRNA (PMID 36117858)
- [Paraquat co-treated with Maneb] affects the expression of ETL4 mRNA (PMID 22563483)
- [Maneb co-treated with Paraquat] results in decreased expression of EXOSC2 mRNA (PMID 36117858)
- [Maneb co-treated with Paraquat] results in increased expression of EXOSC2 mRNA (PMID 36117858)
- [Maneb co-treated with Paraquat] results in decreased expression of EXT1 mRNA (PMID 36117858)
- [Maneb co-treated with Paraquat] results in decreased expression of EYA1 mRNA (PMID 36117858)
- [Maneb co-treated with Paraquat] results in decreased expression of F8A mRNA (PMID 36117858)
- [Maneb co-treated with Paraquat] results in decreased expression of FAAH mRNA (PMID 36117858)
- [Maneb co-treated with Paraquat] results in decreased expression of FABP3 mRNA (PMID 36117858)
- [Maneb co-treated with Paraquat] results in increased expression of FAM118B mRNA (PMID 36117858)
- [Maneb co-treated with Paraquat] results in decreased expression of FAM171A2 mRNA (PMID 36117858)
- [Maneb co-treated with Paraquat] results in decreased expression of FAM214A mRNA (PMID 36117858)
- [Maneb co-treated with Paraquat] results in decreased expression of FAM241B mRNA (PMID 36117858)
- [Maneb co-treated with Paraquat] results in decreased expression of FAM72A mRNA (PMID 36117858)
- [Maneb co-treated with Paraquat] results in increased expression of FAS mRNA (PMID 23963992)
- Melatonin inhibits the reaction [[Maneb co-treated with Paraquat] results in increased expression of FAS mRNA] (PMID 23963992)
- Silymarin inhibits the reaction [[Maneb co-treated with Paraquat] results in increased expression of FAS mRNA] (PMID 23963992)
- [Maneb co-treated with Paraquat] results in decreased expression of FAT4 mRNA (PMID 36117858)
- [Maneb co-treated with Paraquat] results in decreased expression of FBXO27 mRNA (PMID 36117858)
- ST2825 inhibits the reaction [Paraquat results in increased expression of FBXO32 mRNA] (PMID 34811946)
- [Maneb co-treated with Paraquat] results in decreased expression of FBXO41 mRNA (PMID 36117858)
- [Maneb co-treated with Paraquat] results in decreased expression of FDFT1 mRNA (PMID 36117858)
- [LRRK2 protein mutant form co-treated with Maneb co-treated with Paraquat] results in decreased expression of FEZ1 mRNA (PMID 23017109)
- [Maneb co-treated with Paraquat] results in increased expression of FGFR3 mRNA (PMID 23963992)
- Silymarin inhibits the reaction [[Maneb co-treated with Paraquat] results in increased expression of FGFR3 mRNA] (PMID 23963992)
- [Maneb co-treated with Paraquat] results in decreased expression of FHIP2B mRNA (PMID 36117858)
- [Maneb co-treated with Paraquat] results in decreased expression of FHL2 mRNA (PMID 36117858)
- ST2825 inhibits the reaction [Paraquat results in increased expression of FIS1 protein] (PMID 34811946)
- FKBP4 protein affects the susceptibility to Paraquat (PMID 20713718)
- [Paraquat co-treated with Maneb] results in decreased expression of FKBP4 mRNA (PMID 18386188)
- [Paraquat co-treated with Maneb] results in decreased expression of FKBP5 mRNA (PMID 18386188)
- [Maneb co-treated with Paraquat] results in increased expression of FLRT1 mRNA (PMID 36117858)
- [Maneb co-treated with Paraquat] results in decreased expression of FLRT2 mRNA (PMID 36117858)
- [Maneb co-treated with Paraquat] results in decreased expression of FLYWCH2 mRNA (PMID 36117858)
- [Maneb co-treated with Paraquat] results in increased expression of FNDC5 mRNA (PMID 36117858)
- [Maneb co-treated with Paraquat] results in decreased expression of FOS mRNA (PMID 36117858)
- [Maneb co-treated with Paraquat] results in increased expression of FOS mRNA (PMID 23963992)
- Paraquat promotes the reaction [JUN protein binds to FOS protein] (PMID 11728812)
- Silymarin inhibits the reaction [[Maneb co-treated with Paraquat] results in increased expression of FOS mRNA] (PMID 23963992)
- [Maneb co-treated with Paraquat] results in decreased expression of FOXK1 mRNA (PMID 36117858)
- ST2825 inhibits the reaction [Paraquat results in increased expression of FOXO1 mRNA] (PMID 34811946)
- FOXO3 protein results in increased susceptibility to Paraquat (PMID 23620592)
- [Maneb co-treated with Paraquat] results in decreased expression of FOXRED2 mRNA (PMID 36117858)
- [Maneb co-treated with Paraquat] results in increased expression of FRAT1 mRNA (PMID 36117858)
- [Maneb co-treated with Paraquat] results in decreased expression of FRRS1L mRNA (PMID 36117858)
- plant extract, Puerariae Radix inhibits the reaction [Paraquat results in increased expression of FSTL1 mRNA] (PMID 26758514)
- plant extract, Puerariae Radix inhibits the reaction [Paraquat results in increased expression of FSTL1 protein] (PMID 26758514)
- Acetylcysteine inhibits the reaction [Paraquat results in decreased expression of FTO mRNA] (PMID 34425375)
- [Maneb co-treated with Paraquat] results in increased expression of FTX mRNA (PMID 36117858)
- [Paraquat co-treated with Maneb] results in decreased expression of FXYD6 mRNA (PMID 18386188)
- [Maneb co-treated with Paraquat] results in decreased expression of G6PDX mRNA (PMID 36117858)
- [Maneb co-treated with Paraquat] results in decreased expression of GABRA2 mRNA (PMID 36117858)
- [Paraquat co-treated with Maneb] affects the expression of GABRA6 mRNA (PMID 22563483)
- [Maneb co-treated with Paraquat] results in decreased expression of GABRG1 mRNA (PMID 36117858)
- GPX1 protein affects the reaction [Paraquat affects the expression of GADD45A mRNA] (PMID 12654481)
- [Maneb co-treated with Paraquat] results in decreased expression of GAK mRNA (PMID 36117858)
- [Maneb co-treated with Paraquat] results in increased expression of GALNT4 mRNA (PMID 36117858)
- [Maneb co-treated with Paraquat] results in increased expression of GAN mRNA (PMID 36117858)
- [Paraquat co-treated with Maneb] results in decreased expression of GAS5 mRNA (PMID 18386188)
- [Maneb co-treated with Paraquat] results in increased expression of GAS6 mRNA (PMID 36117858)
- [Maneb co-treated with Paraquat] results in decreased expression of GATSL2 mRNA (PMID 36117858)
- ST2825 inhibits the reaction [Paraquat results in increased expression of GCG protein] (PMID 34811946)
- SIRT6 promotes the reaction [Paraquat results in increased expression of GCLC mRNA] (PMID 31216030)
- GCLM gene mutant form results in increased susceptibility to Paraquat (PMID 23704229)
- [GCLM gene mutant form results in increased susceptibility to Paraquat] which results in decreased abundance of Dopamine (PMID 23704229)
- SIRT6 promotes the reaction [Paraquat results in increased expression of GCLM mRNA] (PMID 31216030)
- [Maneb co-treated with Paraquat] results in decreased expression of GDA mRNA (PMID 36117858)
- [Maneb co-treated with Paraquat] results in decreased expression of GDAP1L1 mRNA (PMID 36117858)
- [Maneb co-treated with Paraquat] results in decreased expression of GDF11 mRNA (PMID 36117858)
- GDNF protein results in decreased susceptibility to Paraquat (PMID 17935603)
- acetovanillone inhibits the reaction [[Paraquat co-treated with Maneb] results in increased expression of GFAP protein] (PMID 30797899)
- [Paraquat co-treated with Maneb] results in increased expression of GFAP protein (PMID 30797899)
- [Maneb co-treated with Paraquat] results in increased expression of GFRA2 mRNA (PMID 36117858)
- [Maneb co-treated with Paraquat] results in decreased expression of GFRA4 mRNA (PMID 36117858)
- [Paraquat co-treated with Maneb] affects the expression of GH mRNA (PMID 22563483)
- GHR gene mutant form results in decreased susceptibility to Paraquat (PMID 15701676, 16713617)
- GHR gene mutant form results in increased susceptibility to Paraquat (PMID 12384824)
- GHR protein affects the susceptibility to Paraquat (PMID 19786089)
- [Maneb co-treated with Paraquat] results in increased expression of GKN3 mRNA (PMID 36117858)
- [Maneb co-treated with Paraquat] results in decreased expression of GLCE mRNA (PMID 36117858)
- tetramethylpyrazine inhibits the reaction [Paraquat results in increased expression of GLI1 mRNA] (PMID 30744607)
- tetramethylpyrazine inhibits the reaction [Paraquat results in increased expression of GLI1 protein] (PMID 30744607)
- GLRX gene mutant form results in increased susceptibility to Paraquat (PMID 17893043)
- [Paraquat co-treated with Maneb] results in decreased expression of GM2A mRNA (PMID 18386188)
- [Paraquat co-treated with Maneb] results in decreased expression of GMFB mRNA (PMID 17532186)
- [Paraquat co-treated with Maneb] results in decreased expression of GMFB protein (PMID 17532186)
- [Maneb co-treated with Paraquat] results in decreased expression of GNAI1 mRNA (PMID 36117858)
- [Maneb co-treated with Paraquat] results in decreased expression of GNAL mRNA (PMID 36117858)
- [Maneb co-treated with Paraquat] results in increased expression of GNB5 mRNA (PMID 36117858)
- [Maneb co-treated with Paraquat] results in decreased expression of GNG13 mRNA (PMID 36117858)
- [Maneb co-treated with Paraquat] results in decreased expression of GNG3 mRNA (PMID 36117858)
